Pathway figure: Diversity and versatility of p38 kinase signalling in health and disease
Paper: Diversity and versatility of p38 kinase signalling in health and disease. Begoña Canovas, et al. Nat Rev Mol Cell Biol. 2021 Jan 27 :1-21. PMC7838852, F1
Possible Homo sapiens genes, matched automatically to the figure's text: MAP2K6, ZAP70, TAB1, DUSP1

Caption: a | Schematic representation of the four human p38 kinases, indicating gene names (in parentheses), amino acid numbers and the different domains. The kinase domain is 90% identical in amino acid sequence among the four members. The CD domain is a negatively charged region involved in high-affinity docking interactions with substrates and regulators that contain positively charged docking (D) motifs. The ED domain contributes to substrate docking and specificity, being particularly important for interactions with mitogen-activated protein kinase (MAPK)-activated protein (MAPKAP) kinase 2 (MK2) and MK3. The ATP binding site and the phosphorylated Thr and Tyr residues of the activation loop are also indicated. p38γ has an additional carboxy-terminal region that binds to PDZ domain-containing proteins (serving as scaffolding proteins for various signalling pathways). p38 kinases are also referred to as stress-activated protein kinases: SAPK2a (p38α), SAPK2b (p38β), SAPK3 (p38γ) and SAPK4 (p38δ). b | Schematic representation of the three human MAP2Ks involved in p38 kinase activation, indicating gene names (in parentheses), amino acid numbers and highlighting the kinase domain, the ATP binding site, the D site involved in docking to p38 kinases, the DVD site that mediates interaction with MAP3Ks and the phosphorylated Ser and Thr residues of the activation loop. c | Canonical and non-canonical p38 kinase activation pathways. The colour of the phosphates (P) indicates the kinase responsible for the phosphorylation. In the canonical pathway, the first step is activation of MAP3Ks, which is triggered by various stimuli, encompassing cytokines acting via their receptors, ligands of G protein-coupled receptors (GPCRs; which include hormones, metabolites, cytokines and neurotransmitters) and stress signals. Mechanistically, MAP3Ks can be activated by multiple mechanisms, including binding to RHO, CDC45 and RAC small GTPases, phosphorylation by STE20 kinases and ubiquitylation by TRAF ubiquitin ligases, triggering phosphorylation of MAP2K, which in turn phosphorylate and activate p38 kinases. In the non-canonical pathways, activation is triggered by autophosphorylation of p38α either by binding to proteins such as transforming growth factor-β-activated protein 1 (TAB1) (observed in various cell types, but the signals responsible for activating this pathway are not well defined (question mark)) or by ZAP70 phosphorylation (specific to T cells) downstream of T cell receptor (TCR) activation. d | Scheme showing the main mechanisms leading to p38α signal termination, including phosphatases that target the activation loop phosphorylated residues, and p38α-triggered negative feedback loops (dotted lines). e | Scheme indicating human p38α protein sequence with post-translational modifications known to regulate the p38α activity. Interestingly, most modifications occur in amino acids involved in ATP binding and in the Thr-Gly-Tyr (TGY) sequence of the activation loop or near these regions. DUSP, dual-specificity phosphatase; MKP, MAPK phosphatase; PPase, protein phosphatase.
